Level of organisation: Molecular
Cell type: epithelial cell
Organ: lung
Component: process chloride channel activity (GO:0005254), action decreased
Upstream events: Increase, Oxidative Stress
Downstream events: Airway Surface Liquid Height, Decreased
Taxa (evidence): Homo sapiens (high), Mus musculus (moderate)
Life stages: All life stages (high)
Sex: Mixed (high)

Name: Cystic Fibrosis Transmembrane Regulator Function, Decreased
Key event 1906, AOP-Wiki

Part of:
- Oxidative stress Leading to Decreased Lung Function via CFTR dysfunction (AOP 424, as key event)

How it works:
The cystic fibrosis transmembrane regulator (CFTR) is a multi-domain membrane protein that belongs to the large family of adenine nucleotide binding cassette transporters consisting of two transmembrane domains, two nucleotide binding domains (NBDs) and a unique regulatory domain (Riordan, 2008). It is an integral membrane glycoprotein that functions as cAMP-activated and phosphorylation-regulated Cl– channel at the apical membrane of epithelial cells (Farinha et al., 2013).
In respiratory epithelia, CFTR is the major Cl– channel that mediates fluid and electrolyte transport, and CFTR function is critical to normal ASL homeostasis. Exposure to inhaled oxidants, such as ozone and cigarette smoke, leads to decreased CFTR gene and protein expression as well as CFTR internalization, thereby reducing or abolishing short-circuit currents (Qu et al., 2009; Cantin et al., 2006a; Cantin et al., 2006b; Clunes et al., 2012; Sloane et al., 2012; Rasmussen et al., 2014). Reduced CFTR gene transcription rates were mechanistically linked to mobilization of intracellular Ca2+, resulting in decreased mRNA and protein expression, presumably in a protein kinase-dependent manner (Bargon et al., 1992a; Bargon et al., 1992b). Cigarette smoke exposure of primary human bronchial epithelial cells at the air-liquid interface was shown to rapidly increase intracellular Ca2+, followed by a decrease in cell surface CFTR expression (Rasmussen et al., 2014). Of note, this decrease by CFTR internalization was subsequently linked to decreased active Cl– transport and a reduction in ASL height/volume (Clunes et al., 2012). Similarly, treatment with pyocyanin, a redox-active virulence factor secreted by Pseudomonas aeruginosa which commonly infects the airways of cystic fibrosis patients, increased hydrogen peroxide levels in CFBE41o- bronchial epithelial cells in a dose- and time-dependent manner, leading to oxidation of the cytosol and inhibited forskolin-stimulated ion transport (Schwarzer et al., 2008). Other possible mechanisms of acquired CFTR dysfunction include direct covalent modification of the protein by cigarette smoke and acrolein (Raju et al., 2013; Raju et al., 2016a) or modulation of channel open probability (Zhang et al., 2013; Woodworth, 2015).

How it is measured or detected:
In cystic fibrosis patients, who carry a defect in the CFTR gene, the determination of the residual levels of normal, full-length CFTR transcripts may have some clinical utility in estimating CFTR function (Amaral et al., 2004). Moreover, decreased CFTR mRNA and protein expression were previously shown to result in reduced CFTR-mediated Cl− transport (Cantin et al., 2006a; Cantin et al., 2006b; Clunes et al., 2012; Sloane et al., 2012; Rasmussen et al., 2014). Therefore, measuring decreased CFTR function could be achieved by a combination of multiple techniques. For example, decreased expression of CFTR mRNA and protein in cells and tissues can be directly assessed using RT-PCR, Northern blot and Western blot or immunocyto-/histochemical methods, respectively. Of note, CFTR gene expression is generally low as is protein abundance, and protein detection methods in general perform more robustly in cultured cells than in native tissues (Farinha et al., 2004). Other, less frequently used methods include cell surface biotinylation, enabling a distinction between intracellular and cell surface forms of the protein if one wishes to study plasma membrane-expressed CFTR.
In vitro or ex vivo, CFTR channel function can be assessed in real-time using patch-clamping of whole (single) cells or cell patches. In the whole-cell patch-clamp approach, current flow through CFTR can be assessed by voltage-clamp, whereas current-clamping provides insights into the effects of CFTR currents on membrane voltage (Sheppard et al., 2004). Measuring the efflux of radiolabeled tracers is another means of studying CFTR channel function, permitting a higher throughput than patch-clamping (Norez et al., 2004). The most commonly used method to study CFTR ion transport, however, utilizes the Ussing chamber to measure transepithelial voltage or “active transport potential” and short-circuit current (Li et al., 2004).
In vivo, CFTR dysfunction is demonstrated by the chloride sweat test, the gold standard diagnostic tool for cystic fibrosis. The sweat test should be performed according to clinical guidelines using the Gibson and Cooke technique (also known as quantitative pilocarpine iontophoresis sweat test) (Farrell et al., 2017; Smyth et al., 2014). As a complementary diagnostic measure, nasal potential difference (NPD) can be assessed to gauge net transepithelial active ion transport and epithelial ion conductance (Schüler et al., 2004).
An entire issue of the Journal of Cystic Fibrosis dedicated to the Virtual Repository of the CFTR Working Group, including the description of consensus research methods, selected principles, techniques and reagents for the assessment of CFTR expression and function is available here:
https://www.sciencedirect.com/journal/journal-of-cystic-fibrosis/vol/3/suppl/S2

Taxonomic applicability:
Phylogenetic analysis of CFTR DNA sequences across multiple species suggests a close evolutionary relationship between human and primate CFTR, followed by rabbit, guinea pig, equine, ovine, and bovine CFTR, whereas rodent CFTR DNA largely diverges from the human DNA (Chen et al., 2001). Of note, CFTR ion permeability differs from species to species (Higgins, 1992). For example, murine CFTR displays reduced channel activity compared with its human counterpart, while ovine CFTR exhibits higher ATP sensitivity, greater single-channel conductance and larger open probability than human CFTR. Moreover, sensitivity to pharmacological agents able to potentiate or block CFTR gating varies greatly from species to species (Bose et al., 2015). Therefore, results from animal studies are not easily and directly transferable to human.
CFTR dysfunction as a consequence of inherited CFTR gene defects is studied in pediatric as well as adult cystic fibrosis patients. Acquired CFTR dysfunction following inhalation exposures (e.g. to cigarette smoke) may also apply to both pediatric and adult populations, depending on the setting and type of exposure.
To our knowledge, the role of gender has not been systematically evaluated in acquired CFTR dysfunction. It is thought that the observed suppression of CFTR expression and impairment of CFTR function in cigarette smokers is a contributing factor to the pathogenesis of chronic obstructive pulmonary disease (COPD) (Dransfield et al., 2013; Raju et al., 2016b). The main risk factor for COPD is cigarette smoking, and COPD is more common in men than in women, which may be directly related to the higher prevalence of smoking in men, although this gender gap is closing (Hitchman and Fong, 2011; Ntritsos et al., 2018; Syamlal et al., 2014). Nevertheless, the available clinical evidence in support of this AOP suggests that there is no remarkable gender difference.

References:
- Alexander, N.S., Blount, A., Zhang, S., Skinner, D., Hicks, S.B., Chestnut, M., et al., 2012. Cystic fibrosis transmembrane conductance regulator modulation by the tobacco smoke toxin acrolein. The Laryngoscope. 122(6), 1193-1197.
- Amaral, M.D., Clarke, L.A., Ramalho, A.S., Beck, S., Broackes-Carter, F., Rowntree, R., et al., 2004. Quantitative methods for the analysis of CFTR transcripts/splicing variants. Journal of Cystic Fibrosis. 3, 17-23.
- Bargon, J., Trapnell, B., Yoshimura, K., Dalemans, W., Pavirani, A., Lecocq, J., et al., 1992a. Expression of the cystic fibrosis transmembrane conductance regulator gene can be regulated by protein kinase C. Journal of Biological Chemistry. 267(23), 16056-16060.
- Bargon, J., Trapnell, B.C., Chu, C.-S., Rosenthal, E.R., Yoshimura, K., Guggino, W.B., et al., 1992b. Down-regulation of cystic fibrosis transmembrane conductance regulator gene expression by agents that modulate intracellular divalent cations. Molecular and cellular biology. 12(4), 1872-1878.
- Bose, S.J., Scott-Ward, T.S., Cai, Z. and Sheppard, D.N., 2015. Exploiting species differences to understand the CFTR Cl− channel. Biochemical Society Transactions. 43(5), 975-982.
- Cantin, A.M., Bilodeau, G., Ouellet, C., Liao, J. and Hanrahan, J.W., 2006a. Oxidant stress suppresses CFTR expression. Am J Physiol Cell Physiol. 290(1), C262-270.
- Cantin, A.M., Hanrahan, J.W., Bilodeau, G., Ellis, L., Dupuis, A., Liao, J., et al., 2006b. Cystic Fibrosis Transmembrane Conductance Regulator Function Is Suppressed in Cigarette Smokers. American journal of respiratory and critical care medicine. 173(10), 1139-1144.
- Chen, J.-M., Cutler, C., Jacques, C., Bœuf, G., Denamur, E., Lecointre, G., et al., 2001. A Combined Analysis of the Cystic Fibrosis Transmembrane Conductance Regulator: Implications for Structure and Disease Models. Molecular Biology and Evolution. 18(9), 1771-1788.
- Chinnapaiyan, S., Dutta, R., Bala, J., Parira, T., Agudelo, M., Nair, M., et al., 2018. Cigarette smoke promotes HIV infection of primary bronchial epithelium and additively suppresses CFTR function. Scientific Reports. 8.
- Clunes, L.A., Davies, C.M., Coakley, R.D., Aleksandrov, A.A., Henderson, A.G., Zeman, K.L., et al., 2012. Cigarette smoke exposure induces CFTR internalization and insolubility, leading to airway surface liquid dehydration. The FASEB Journal. 26(2), 533-545.
- Courville, C.A., Tidwell, S., Liu, B., Accurso, F.J., Dransfield, M.T. and Rowe, S.M., 2014. Acquired defects in CFTR-dependent β-adrenergic sweat secretion in chronic obstructive pulmonary disease. Respiratory research. 15(1), 25.
- Dransfield, M.T., Wilhelm, A.M., Flanagan, B., Courville, C., Tidwell, S.L., Raju, S.V., et al., 2013. Acquired Cystic Fibrosis Transmembrane Conductance Regulator Dysfunction in the Lower Airways in COPD. Chest. 144(2), 498-506.
- Farinha, C.M., Penque, D., Roxo-Rosa, M., Lukacs, G., Dormer, R., Mcpherson, M., et al., 2004. Biochemical methods to assess CFTR expression and membrane localization. Journal of Cystic Fibrosis. 3, 73-77.
- Farinha, C.M., Matos, P. and Amaral, M.D., 2013. Control of cystic fibrosis transmembrane conductance regulator membrane trafficking: not just from the endoplasmic reticulum to the Golgi. The FEBS Journal. 280(18), 4396-4406.
- Farrell, P.M., White, T.B., Ren, C.L., Hempstead, S.E., Accurso, F., Derichs, N., et al., 2017. Diagnosis of Cystic Fibrosis: Consensus Guidelines from the Cystic Fibrosis Foundation. The Journal of Pediatrics. 181, S4-S15.e11.
- Hassan, F., Xu, X., Nuovo, G., Killilea, D.W., Tyrrell, J., Da Tan, C., et al., 2014. Accumulation of metals in GOLD4 COPD lungs is associated with decreased CFTR levels. Respiratory research. 15(1), 69.
- Higgins, C.F., 1992. ABC transporters: from microorganisms to man. Annual review of cell biology. 8(1), 67-113.
- Hitchman, S.C. and Fong, G.T., 2011. Gender empowerment and female-to-male smoking prevalence ratios. Bulletin of the World Health Organization. 89(3), 195-202.
- Lambert, J.A., Raju, S.V., Tang, L.P., Mcnicholas, C.M., Li, Y., Courville, C.A., et al., 2014. Cystic fibrosis transmembrane conductance regulator activation by roflumilast contributes to therapeutic benefit in chronic bronchitis. American journal of respiratory cell and molecular biology. 50(3), 549-558.
- Li, H., Sheppard, D.N. and Hug, M.J., 2004. Transepithelial electrical measurements with the Ussing chamber. Journal of Cystic Fibrosis. 3, 123-126.
- Norez, C., Heda, G.D., Jensen, T., Kogan, I., Hughes, L.K., Auzanneau, C., et al., 2004. Determination of CFTR chloride channel activity and pharmacology using radiotracer flux methods. Journal of Cystic Fibrosis. 3, 119-121.
- Ntritsos, G., Franek, J., Belbasis, L., Christou, M.A., Markozannes, G., Altman, P., et al., 2018. Gender-specific estimates of COPD prevalence: a systematic review and meta-analysis. International journal of chronic obstructive pulmonary disease. 13, 1507.
- Qu, F., Qin, X.-Q., Cui, Y.-R., Xiang, Y., Tan, Y.-R., Liu, H.-J., et al., 2009. Ozone stress down-regulates the expression of cystic fibrosis transmembrane conductance regulator in human bronchial epithelial cells. Chemico-Biological Interactions. 179(2–3), 219-226.
- Raju, S.V., Jackson, P.L., Courville, C.A., Mcnicholas, C.M., Sloane, P.A., Sabbatini, G., et al., 2013. Cigarette smoke induces systemic defects in cystic fibrosis transmembrane conductance regulator function. American journal of respiratory and critical care medicine. 188(11), 1321-1330.
- Raju, S.V., Solomon, G.M., Dransfield, M.T. and Rowe, S.M., 2016a. Acquired CFTR Dysfunction in Chronic Bronchitis and Other Diseases of Mucus Clearance. Clinics in chest medicine. 37(1), 147-158.
- Raju, S.V., Lin, V.Y., Liu, L., Mcnicholas, C.M., Karki, S., Sloane, P.A., et al., 2016b. The Cftr Potentiator Ivacaftor Augments Mucociliary Clearance Abrogating Cftr Inhibition by Cigarette Smoke. American journal of respiratory cell and molecular biology.
- Raju, S.V., Rasmussen, L., Sloane, P.A., Tang, L.P., Libby, E.F. and Rowe, S.M., 2017. Roflumilast reverses CFTR-mediated ion transport dysfunction in cigarette smoke-exposed mice. Respiratory research. 18(1), 173.
- Rasmussen, J.E., Sheridan, J.T., Polk, W., Davies, C.M. and Tarran, R., 2014. Cigarette smoke-induced Ca2+ release leads to cystic fibrosis transmembrane conductance regulator (CFTR) dysfunction. J Biol Chem. 289(11), 7671-7681.
- Rennolds, J., Butler, S., Maloney, K., Boyaka, P.N., Davis, I.C., Knoell, D.L., et al., 2010. Cadmium Regulates the Expression of the CFTR Chloride Channel in Human Airway Epithelial Cells. Toxicological Sciences. 116(1), 349-358.
- Riordan, J.R., 2008. CFTR Function and Prospects for Therapy. Annual Review of Biochemistry. 77(1), 701-726.
- Schmid, A., Baumlin, N., Ivonnet, P., Dennis, J.S., Campos, M., Krick, S., et al., 2015. Roflumilast partially reverses smoke-induced mucociliary dysfunction. Respiratory research. 16(1), 135.
- Schüler, D., Sermet-Gaudelus, I., Wilschanski, M., Ballmann, M., Dechaux, M., Edelman, A., et al., 2004. Basic protocol for transepithelial nasal potential difference measurements. Journal of Cystic Fibrosis. 3, 151-155.
- Schwarzer, C., Fischer, H., Kim, E.-J., Barber, K.J., Mills, A.D., Kurth, M.J., et al., 2008. Oxidative stress caused by pyocyanin impairs CFTR Cl− transport in human bronchial epithelial cells. Free Radical Biology and Medicine. 45(12), 1653-1662.
- Sheppard, D.N., Gray, M.A., Gong, X., Sohma, Y., Kogan, I., Benos, D.J., et al., 2004. The patch-clamp and planar lipid bilayer techniques: powerful and versatile tools to investigate the CFTR Cl− channel. Journal of Cystic Fibrosis. 3, 101-108.
- Sloane, P.A., Shastry, S., Wilhelm, A., Courville, C., Tang, L.P., Backer, K., et al., 2012. A pharmacologic approach to acquired cystic fibrosis transmembrane conductance regulator dysfunction in smoking related lung disease. PloS one. 7(6), e39809.
- Smyth, A.R., Bell, S.C., Bojcin, S., Bryon, M., Duff, A., Flume, P., et al., 2014. European Cystic Fibrosis Society Standards of Care: Best Practice guidelines. Journal of Cystic Fibrosis. 13, S23-S42.
- Syamlal, G., Mazurek, J.M. and Dube, S.R., 2014. Gender differences in smoking among US working adults. American journal of preventive medicine. 47(4), 467-475.
- Woodworth, B.A., 2015. Resveratrol ameliorates abnormalities of fluid and electrolyte secretion in a hypoxia‐Induced model of acquired CFTR deficiency. The Laryngoscope. 125(S7), S1-S13.
- Xu, X., Balsiger, R., Tyrrell, J., Boyaka, P.N., Tarran, R. and Cormet-Boyaka, E., 2015. Cigarette smoke exposure reveals a novel role for the MEK/ERK1/2 MAPK pathway in regulation of CFTR. Biochimica et biophysica acta. 1850(6), 1224-1232.
- Zhang, S., Blount, A.C., Mcnicholas, C.M., Skinner, D.F., Chestnut, M., Kappes, J.C., et al., 2013. Resveratrol enhances airway surface liquid depth in sinonasal epithelium by increasing cystic fibrosis transmembrane conductance regulator open probability. PloS one. 8(11), e81589.